Capmatinib Drug Metabolism (SMP0130809, PW132477)

Organism: Homo sapiens
Category: Metabolite Pathway / Metabolic

Description
Capmatinib is a drug that is not metabolized by the human body as determined by current research and biotransformer analysis. Capmatinib passes through the liver and is then excreted from the body mainly through the kidney.

Proteins
Solute carrier organic anion transporter family member 1B1 (SLCO1B1, Q9Y6L6)

Compounds and other labels in the diagram
Liver

References
PMID 29126136, PMID 10358072, PMID 10601278, PMID 10644574